Associations among miR-122-identified targets
Two-tiered Approach Identifies a Network of Cancer and Liver Disease-related Genes Regulated by miR-122. Daniel R. Boutz, et al. J Biol Chem. 2011 May 20;286(20):18066-18078. PMC3093880, F9

Associations among miR-122-identified targets. Pathway Studio 6 was used to establish connections among genes that responded to miR-122. Genes identified in the proteomics analysis as direct miR-122 targets containing predicted target sites are represented in green, and indirect targets lacking such sites are brown; pink indicates targets identified by the luciferase analysis; and blue indicates high confidence targets identified by both methods. PXN, paxillin.

Candidate Homo sapiens genes, from OCR of the figure and alias matching: PRPH, PAK4, TRIP6, VIM, VAMP3, PNN, RAC1, SLC2A1, SMARCA4, MAP2K1, FOSL1, METAP2, CREB1, JUN, FOSL2, GIT1, MMP7, PTPN1, PXN, MYLK, CEBPB, ARHGAP1, G6PD, VAMP2, MIF, CSRP1, CDA, SLC2A3
